Text mining of the figure suggests these Mus musculus genes: Hmgb1, Il1, Nlrp3

Caption: DAMPs—mediated multi—organ inflammatory injury. Schematic diagram of the mechanism of DAMPs in multi-organ pathological processes: This figure demonstrates the mechanism by which molecules such as S100, HMGB1, and HSP activate signaling pathways such as NF-κB, MAPK, and NLRP3 through receptors such as TLRs, NLRs, and RAGE, triggering the release of pro-inflammatory cytokines and recruitment of immune cells, which then mediate the mechanism of multi-organ pathological changes. In the lungs, it can induce acute respiratory distress syndrome, pneumonia, lung injury, pulmonary edema and pulmonary fibrosis; in the liver, it activates hepatic stellate cells, leading to hepatic fibrosis, hepatic failure, fatty liver and cirrhosis, etc.; and in the kidneys, it involves renal fibrosis, nephritis, acute renal injury, and renal vascular lesions. In addition, the effects of neutrophil extracellular traps on platelets and renal vasculature, as well as the effects of IL-22 on podocytes, are shown, presenting a comprehensive picture of the complex regulatory network of these molecules in multi-organ pathologic processes
Paper: Damage-associated molecular patterns (DAMPs) in diseases: implications for therapy. Heya Lin, et al. Mol Biomed. 2025 Dec;6(NA). PMC12394712, F9
Pathway figure: DAMPs—mediated multi—organ inflammatory injury
